MNXR199018: reaction in the MetaNetX namespace

Reaction: 2 H(+) + Elymoclavine + 2 O2 + 2 NADPH = 2 NADP(+) + Paspalic acid + 3 H2O
Mass and charge balanced.
Compounds:
- H(+) (MNXM1; mnx:PROTON), H, charge 1, SMILES [H+]
- Elymoclavine (MNXM5735; chebi:4777), C16H18N2O, charge 0, SMILES CN1CC(CO)=C[C@@H]2C3=CC=CC4=C3C(=CN4)C[C@H]21
- O2 (MNXM735438; chebi:15379), O2, charge 0, SMILES O=O
- NADPH (MNXM738702; chebi:57783), C21H26N7O17P3, charge -4, SMILES NC(=O)C1=CN([C@@H]2O[C@H](COP(=O)([O-])OP(=O)([O-])OC[C@H]3O[C@@H](N4C=NC5=C4N=CN=C5N)[C@H](OP(=O)([O-])[O-])[C@@H]3O)[C@@H](O)[C@H]2O)C=CC1
- NADP(+) (MNXM5; chebi:58349), C21H25N7O17P3, charge -3, SMILES NC(=O)C1=CC=C[N+]([C@@H]2O[C@H](COP(=O)([O-])OP(=O)([O-])OC[C@H]3O[C@@H](N4C=NC5=C4N=CN=C5N)[C@H](OP(=O)([O-])[O-])[C@@H]3O)[C@@H](O)[C@H]2O)=C1
- Paspalic acid (MNXM8991; keggC:C22432), C16H16N2O2, charge 0, SMILES CN1CC(C(=O)O)=C[C@@H]2C3=CC=CC4=C3C(=CN4)C[C@H]21
- H2O (WATER; mnx:WATER), H2O, charge 0, SMILES [H]O[H]
EC numbers: 1.14.13.-

The same reaction in each source database:
- KEGG R12828: Elymoclavine + 2 NADPH + 2 H+ + 2 Oxygen <=> Paspalic acid + 2 NADP+ + 3 H2O
